dehydratase ilvD1
KEGG ortholog K22216
Symbol: ilvD1
